Induction of EMT by targeting EMT-related genes via activation of the growth factor signaling pathway in pancreatic cancer
Pancreatic Cancer Signaling Pathways, Genetic Alterations, and Tumor Microenvironment: The Barriers Affecting the Method of Treatment. Darya Javadrashid, et al. Biomedicines. 2021 Apr;9(4):373. PMC8067185, F1

The induction of EMT by targeting EMT-related genes via activation of the growth factor signaling pathway in pancreatic cancer. The binding of the growth factors to their related receptors triggers the EMT-related genes’ expression. MSP: Major Surface Protease, IGF1: Insulin-like growth factor 1, TGFβ: Tumor growth factor β, BMPs: Bone Morpho-genetic Proteins, RON: Recepteur d’Origine Nantais, NRP1: Neuropilin1, Ra1: Retinoic Acid Induced 1, Mek: The mito-gen-activated protein kinase kinases (the MAPK/ERK kinases; MKKs or MEKs), Erk: extracellular signal-regulated kinase, HAI-1: Hepatocyte growth factor activator inhibitor-1, HDAC1/2: Histone Deacetylase 1 and 2, MSX2: Msh Homeobox 2, S100A4: S100 Calcium Binding Protein A4, ZO-1: Zonula occludens-1.

Possible Homo sapiens genes, matched automatically to the figure's text: HDAC1, HDAC2, CDH2, CDH1, S100A4, MSX2
